Compound: Phenylethanolamine
KEGG compound C02735
Also called: 2-Amino-1-phenylethanol

## Properties
  Formula: C8H11NO
  Exact mass: 137.0841
  Mol weight: 137.18

## Reactions
  S-Adenosyl-L-methionine + Phenylethanolamine <=> S-Adenosyl-L-homocysteine + N-Methylphenylethanolamine (R04033, EC 2.1.1.28)

## Cross-references
  CAS: 7568-93-6
  PubChem: 5696
  NIKKAJI: J41.855B
